# alginate degradation locus of Maribacter dokdonensis 62-1 (PUL0654)

Experimentally studied polysaccharide utilization locus (dbCAN-PUL).
Substrate: alginate
Direction: degradation
Organism: Maribacter dokdonensis 62-1
Genome: NZ_CAJQES010000007.1, 56564-116108
Loci: KCP55_RS03985-KCP55_RS04175 (MAR621_02933-MAR621_02971)
Evidence: sequence homology analysis
PMID: 33912144
CAZyme families: GH144,GH3,PL12,PL17_2|PL17,PL6|PL6_1
Paper: CAZymes in Maribacter dokdonensis 62-1 From the Patagonian Shelf: Genomics and Physiology Compared to Related Flavobacteria and a Co-occurring Alteromonas Strain. 33912144, Front Microbiol. 2021 Apr 12;12:628055. doi: 10.3389/fmicb.2021.628055. eCollection 2021.

Carbohydrate-active enzymes (CAZymes) are an important feature of bacteria in productive marine systems such as continental shelves, where phytoplankton and macroalgae produce diverse polysaccharides. We herein describe Maribacter dokdonensis 62-1, a novel strain of this flavobacterial species, isolated from alginate-supplemented seawater collected at the Patagonian continental shelf. M. dokdonensis 62-1 harbors a diverse array of CAZymes in multiple polysaccharide utilization loci (PUL). Two PUL encoding polysaccharide lyases from families 6, 7, 12, and 17 allow substantial growth with alginate as sole carbon source, with simultaneous utilization of mannuronate and guluronate as demonstrated by HPLC. Furthermore, strain 62-1 harbors a mixed-feature PUL encoding both ulvan- and fucoidan-targeting CAZymes. Core-genome phylogeny and pangenome analysis revealed variable occurrence of these PUL in related Maribacter and Zobellia strains, indicating specialization to certain "polysaccharide niches." Furthermore, lineage- and strain-specific genomic signatures for exopolysaccharide synthesis possibly mediate distinct strategies for surface attachment and host interaction. The wide detection of CAZyme homologs in algae-derived metagenomes suggests global occurrence in algal holobionts, supported by sharing multiple adaptive features with the hydrolytic model flavobacterium Zobellia galactanivorans. Comparison with Alteromonas sp. 76-1 isolated from the same seawater sample revealed that these co-occurring strains target similar polysaccharides but with different genomic repertoires, coincident with differing growth behavior on alginate that might mediate ecological specialization. Altogether, our study contributes to the perception of Maribacter as versatile flavobacterial polysaccharide degrader, with implications for biogeochemical cycles, niche specialization and bacteria-algae interactions in the oceans.

Genes in order:

KCP55_RS03990, 251-3007 (+): transcription factor, GerE
KCP55_RS03995, 3271-6309 (+): transporter, TC 1.B.14.6.1
KCP55_RS04000, 6320-7867 (+): RagB/SusD family nutrient uptake outer membrane protein
KCP55_RS04005, 7879-9678 (+): Ig-like domain-containing protein
KCP55_RS04010, 9723-11081 (+): CAZyme, GH144
KCP55_RS04015, 11078-12514 (+): CAZyme, GH144
KCP55_RS04020, 12504-13298 (+): prolyl oligopeptidase family serine peptidase
KCP55_RS04025 (bglX), 13321-15591 (+): CAZyme, GH3
KCP55_RS04030, 15631-17268 (+): sulfatase
KCP55_RS04035, 17265-17699 (-): signal transduction protein, BLUF
KCP55_RS04040, 17924-18397 (+): hypothetical protein
KCP55_RS04045, 18509-19018 (+): peroxiredoxin-like family protein
KCP55_RS04050 (cas2), 19680-20027 (-): CRISPR-associated endonuclease Cas2
KCP55_RS04055 (cas1), 20066-20959 (-): type II CRISPR-associated endonuclease Cas1
KCP55_RS04060, 20964-25502 (-): HNH endonuclease domain-containing protein
KCP55_RS04065, 25763-26479 (-): ribonuclease activity regulator RraA
KCP55_RS04070, 26499-27470 (-): TIM barrel protein
KCP55_RS04075, 27677-29995 (+): CAZyme, PL6 + PL6_1
KCP55_RS04080, 30007-32232 (+): CAZyme, PL12
KCP55_RS04085, 32481-34814 (+): CAZyme, PL6 + PL6_1
KCP55_RS04090, 34886-37054 (+): CAZyme, PL17_2 + PL17
KCP55_RS04095, 37070-37444 (+): signal transduction protein, AraC_binding
KCP55_RS04100, 37612-38862 (+): Nramp family divalent metal transporter
KCP55_RS04105, 38967-40067 (-): class I mannose-6-phosphate isomerase
KCP55_RS04110, 40663-43698 (+): transporter, TC 1.B.14.6.1
KCP55_RS04115, 43725-45254 (+): transporter, TC 8.A.46.1.3
KCP55_RS04120, 45460-46161 (+): transcription factor, GntR,DBD-SUPERFAMILY + 0039384
KCP55_RS04125, 46280-47569 (+): transporter, TC 2.A.1.14.25
KCP55_RS04130, 47593-48354 (+): SDR family NAD(P)-dependent oxidoreductase
KCP55_RS04135, 48407-49423 (-): transcription factor, LacI,DBD-SUPERFAMILY + 0036955
KCP55_RS04140, 49574-50620 (+): signal transduction protein, PfkB
KCP55_RS04145, 50657-51877 (+): 6-phosphofructokinase
KCP55_RS04150, 51885-52553 (+): bifunctional 4-hydroxy-2-oxoglutarate aldolase/2-dehydro-3-deoxy-phosphogluconate aldolase
KCP55_RS04155, 52831-54495 (+): signal transduction protein, TPR_2
KCP55_RS04160, 54499-55164 (+): signal transduction protein, Response_reg
KCP55_RS04165, 55363-56085 (+): hypothetical protein
KCP55_RS04170, 56091-56981 (-): transglutaminase family protein
KCP55_RS04175, 56984-59545 (-): circularly permuted type 2 ATP-grasp protein